anthranilate synthase component I
KEGG ortholog K01657
Symbol: trpE
EC: 4.1.3.27

Reactions catalysed:
- Chorismate + Ammonia <=> Anthranilate + Pyruvate + H2O (R00985)
- Chorismate + L-Glutamine <=> Anthranilate + Pyruvate + L-Glutamate (R00986)

Pathways:
- Phenylalanine, tyrosine and tryptophan biosynthesis (map00400)
- Phenazine biosynthesis (map00405)
- Metabolic pathways (map01100)
- Biosynthesis of secondary metabolites (map01110)
- Biosynthesis of amino acids (map01230)
- Quorum sensing (map02024)
- Biofilm formation - Pseudomonas aeruginosa (map02025)

Modules:
- Tryptophan biosynthesis, chorismate => tryptophan (M00023)

Functional classification:
- Enzymes > 4. Lyases > 4.1  Carbon-carbon lyases > 4.1.3  Oxo-acid-lyases > 4.1.3.27  anthranilate synthase

Genes in model organisms:
- Saccharomyces cerevisiae (budding yeast): TRP2
- Arabidopsis thaliana (thale cress): ASA2, AT3G55870, ASA1
- Escherichia coli K-12 MG1655: trpE
- Bacillus subtilis subsp. subtilis 168: trpE
- Schizosaccharomyces pombe (fission yeast): trp3
- Oryza sativa japonica (Japanese rice): ASA2, ASA1
- Mycobacterium tuberculosis H37Rv: trpE
- Pseudomonas aeruginosa PAO1: trpE, phnA
- Synechocystis sp. PCC 6803: trpE

Cross-references:
- COG: COG0147
- GO: 0004049

References:
- Essar DW et al. Identification and characterization of genes for a second anthranilate synthase in Pseudomonas aeruginosa: interchangeability of the two anthranilate synthases and evolutionary implications. J Bacteriol 172:884-900 (1990) PMID:2153661
